L-arginine biosynthesis in Parastagonospora nodorum (strain SN15 / ATCC MYA-4574 / FGSC 10173) (Glume blotch fungus) (Phaeosphaeria nodorum)

Class: Amino-acid biosynthesis

Sub-pathway: N(2)-acetyl-L-ornithine from L-glutamate
Step 1 of 4: Amino-acid acetyltransferase, mitochondrial, gene ARG2, UniProt Q0U6Q5, EC 2.3.1.1
  L-glutamate + acetyl-CoA = N-acetyl-L-glutamate + CoA + H(+) [RHEA:24292]
  Location: Mitochondrion

Sub-pathway: carbamoyl phosphate from bicarbonate
Step 1 of 1: Carbamoyl phosphate synthase arginine-specific small chain, gene CPA1, UniProt Q0U5H7, EC 6.3.5.5
  hydrogencarbonate + L-glutamine + 2 ATP + H2O = carbamoyl phosphate + L-glutamate + 2 ADP + phosphate + 2 H(+) [RHEA:18633]
  L-glutamine + H2O = L-glutamate + NH4(+) [RHEA:15889]
  Location: Mitochondrion matrix
  Function: Small subunit of the arginine-specific carbamoyl phosphate synthase (CPSase). CPSase catalyzes the formation of carbamoyl phosphate from the ammonia moiety of glutamine, carbonate, and phosphate donated by ATP, the first step of the arginine biosynthetic pathway. The small subunit (glutamine amidotransferase) binds and cleaves glutamine to supply the large subunit with the substrate ammonia.
  Evidence for the pathway: by similarity
